Organism: Homo sapiens
Source: CORUM
Cell line: in vitro
Purification: two hybrid
Reference: PMID 16474851

Subunits (2):
- KHDRBS1 (KH RNA binding domain containing, signal transduction associated 1): KH domain-containing, RNA-binding, signal transduction-associated protein 1
- PPP1R13B (protein phosphatase 1 regulatory subunit 13B): Apoptosis-stimulating of p53 protein 1

Complex: ASPP1-SAM68 complex
The authors suggest that the interaction of ASPP1 with nuclear SAM68 is spatially restricted to human spermatogenesis.
Functions: nucleus; RNA splicing
